Pathway: L-histidine biosynthesis
Organism: Sulfolobus acidocaldarius (strain ATCC 33909 / DSM 639 / JCM 8929 / NBRC 15157 / NCIMB 11770)

Class: Amino-acid biosynthesis

Sub-pathway: L-histidine from 5-phospho-alpha-D-ribose 1-diphosphate
Step 1 of 9: ATP phosphoribosyltransferase, gene hisG (Saci_1575), UniProt Q4J8J2, EC 2.4.2.17
  1-(5-phospho-beta-D-ribosyl)-ATP + diphosphate = 5-phospho-alpha-D-ribose 1-diphosphate + ATP [RHEA:18473]
  Cofactors: Mg(2+)
  Regulation: Feedback inhibited by histidine.
  Location: Cytoplasm
  Evidence for the pathway: by sequence model
Step 2 of 9: Phosphoribosyl-ATP pyrophosphatase, gene hisE (Saci_1580), UniProt Q4J8I7, EC 3.6.1.31
  1-(5-phospho-beta-D-ribosyl)-ATP + H2O = 1-(5-phospho-beta-D-ribosyl)-5'-AMP + diphosphate + H(+) [RHEA:22828]
  Location: Cytoplasm
  Evidence for the pathway: by sequence model
Step 5 of 9: Imidazole glycerol phosphate synthase subunit HisF, gene hisF (Saci_1578), UniProt Q4J8I9, EC 4.3.2.10
  5-[(5-phospho-1-deoxy-D-ribulos-1-ylimino)methylamino]-1-(5-phospho-beta-D-ribosyl)imidazole-4-carboxamide + L-glutamine = D-erythro-1-(imidazol-4-yl)glycerol 3-phosphate + 5-amino-1-(5-phospho-beta-D-ribosyl)imidazole-4-carboxamide + L-glutamate + H(+) [RHEA:24793]
  Location: Cytoplasm
  Function: IGPS catalyzes the conversion of PRFAR and glutamine to IGP, AICAR and glutamate. The HisF subunit catalyzes the cyclization activity that produces IGP and AICAR from PRFAR using the ammonia provided by the HisH subunit.
  Evidence for the pathway: by sequence model
Step 5 of 9: Imidazole glycerol phosphate synthase subunit HisH, gene hisH (Saci_1581), UniProt Q4J8I5, EC 4.3.2.10, 3.5.1.2
  5-[(5-phospho-1-deoxy-D-ribulos-1-ylimino)methylamino]-1-(5-phospho-beta-D-ribosyl)imidazole-4-carboxamide + L-glutamine = D-erythro-1-(imidazol-4-yl)glycerol 3-phosphate + 5-amino-1-(5-phospho-beta-D-ribosyl)imidazole-4-carboxamide + L-glutamate + H(+) [RHEA:24793]
  L-glutamine + H2O = L-glutamate + NH4(+) [RHEA:15889]
  Location: Cytoplasm
  Function: IGPS catalyzes the conversion of PRFAR and glutamine to IGP, AICAR and glutamate. The HisH subunit catalyzes the hydrolysis of glutamine to glutamate and ammonia as part of the synthesis of IGP and AICAR. The resulting ammonia molecule is channeled to the active site of HisF.
  Evidence for the pathway: by sequence model
Step 6 of 9: Imidazoleglycerol-phosphate dehydratase, gene hisB (Saci_1577), UniProt Q4J8J1, EC 4.2.1.19
  D-erythro-1-(imidazol-4-yl)glycerol 3-phosphate = 3-(imidazol-4-yl)-2-oxopropyl phosphate + H2O [RHEA:11040]
  Location: Cytoplasm
  Evidence for the pathway: by sequence model
Step 9 of 9: Histidinol dehydrogenase, gene hisD (Saci_1579), UniProt Q4J8I8, EC 1.1.1.23
  L-histidinol + 2 NAD(+) + H2O = L-histidine + 2 NADH + 3 H(+) [RHEA:20641]
  Cofactors: Zn(2+)
  Function: Catalyzes the sequential NAD-dependent oxidations of L-histidinol to L-histidinaldehyde and then to L-histidine.
  Evidence for the pathway: by sequence model
